SynGO synapse annotation of GRIN3B
Organism: Homo sapiens
Type: Gene Ontology causal activity model
Rationale: Expression and electrophysiological measurements of GLUN3B in Xenopus Oocytes. rule: NAS_MFCC-BP rationale: Protein has ligand-gated ion channel receptor activity and is localized in the presynaptic membrane (shown with high-resolution technique). The inference to term 'ligand-gated ion channel activity involved in regulation of presynaptic membrane potential (GO:0099507)' is trivial and non-controversial. Pinf_CC: [Q8VHN2] SyNGO ID 1388 (PMID:23159309, EM). Experimental description: NMDA receptor clones used were GluN1-1a and GluN2A in pRK7, and GluN3A and GluN3B in pcDNA3.1 (gift from Dr. Dongxian Zhang, Burnham Institute, La Jolla, CA), which were confirmed by sequencing. Mutations were introduced using the QuikChange site-directed muta- genesis kit (Stratagene Cloning Systems, UK). Wild-type and mutant plasmids were linearised using the appropriate restriction enzyme and cRNA transcripts were synthesised using the mMESSAGE mMACHINE kit (Ambion). 29/6/2018 Pim - I have selected 'human' as the species of the expressed protein. Since using a weaker NAS mechanism for annotation correct species assignment is not so important.

Annotated activities:
1. ligand-gated monoatomic ion channel activity involved in regulation of presynaptic membrane potential, enabled by GRIN3B [PMID 22564863]

Gene products: GRIN3B